Ndufa2 (MGI:MGI:1343103)
GO-CAM causal activity model. Organism: Mus musculus.

Annotated activities:
- Ndufa2 has NADH dehydrogenase (ubiquinone) activity [author statement supported by traceable reference: PMID 10318868]
- Ndufa2 acts causally upstream of or within blastocyst hatching [mutant phenotype: PMID 27869233]
Other statements:
- Ndufa2 (located in mitochondrion (part of brain)) [high throughput direct assay: PMID 14651853]
- Ndufa2 (located in mitochondrion (part of heart)) [high throughput direct assay: PMID 14651853]
- Ndufa2 (located in mitochondrion (part of liver)) [high throughput direct assay: PMID 14651853]
- Ndufa2 (located in mitochondrion (part of metanephros)) [high throughput direct assay: PMID 14651853]
- Ndufa2 (located in mitochondrion) [high throughput direct assay: PMID 18614015]
- Ndufa2 (part of respiratory chain complex I) [author statement supported by traceable reference: PMID 10318868]